TFB1, TFIIH/NER complex subunit TFB1 (Saccharomyces cerevisiae S288c)
============================================================

Lipid-related gene in the LIPID MAPS Proteome Database (LMP006896). Gene ID 851906. UniProt P32776.

Synonyms: -